dok7b (ZFIN:ZDB-GENE-090312-103)
Organism: Danio rerio
Type: Gene Ontology causal activity model

Annotated activities:
- dok7b acts causally upstream of or within synapse assembly [mutant phenotype: PMID 29462491]
- dok7b acts causally upstream of or within skeletal muscle fiber development [mutant phenotype: PMID 20147321]
- dok7b acts causally upstream of or within thigmotaxis [mutant phenotype: PMID 29462491]
- dok7b acts causally upstream of or within neuromuscular junction development [mutant phenotype: PMID 20147321]